# Dpm2, dolichyl-phosphate mannosyltransferase polypeptide 2, regulatory subunit (Rattus norvegicus)

Lipid-related gene in the LIPID MAPS Proteome Database (LMP012620). Gene ID 29640. UniProt Q9Z325.

Alternate names: dolichol phosphate-mannose biosynthesis regulatory protein; DPM synthase subunit 2; dolichol-phosphate mannosyltransferase 2; dolichol-phosphate mannose synthase subunit 2; dolichol-phosphate (beta-D) mannosyltransferase 2;
Map Location: chromosome:3
Summary: a regulatory enzyme; regulates biosynthesis of dolichol phosphate-mannose (DMP); catalytic activity is confered by binding partner DPM1 [RGD, Feb 2006]
Function: Regulates the biosynthesis of dolichol phosphate- mannose. Regulatory subunit of the dolichol-phosphate mannose (DPM) synthase complex; essential for the ER localization and stable expression of DPM1. When associated with the GPI-GlcNAc transferase (GPI-GnT) complex enhances but is not essential for its activity
Pathway: Protein modification; protein glycosylation.
Similarity: Belongs to the DPM2 family
Subcellular Location: Endoplasmic reticulum membrane ; Multi-pass membrane protein .
Subunit: Component of the dolichol-phosphate mannose (DPM) synthase complex composed of DPM1, DPM2 and DPM3; in the complex interacts directly with DPM3. Associates with the GPI-GlcNAc transferase (GPI-GnT) complex
KEGG pathways: Glycosylphosphatidylinositol(GPI)-anchor biosynthesis; Metabolic pathways; N-Glycan biosynthesis
Reactome pathways: Asparagine N-linked glycosylation; Biosynthesis of the N-glycan precursor (dolichol lipid-linked oligosaccharide, LLO) and transfer to a nascent protein; Metabolism of proteins; Post-translational modification: synthesis of GPI-anchored proteins; Post-translational protein modification; Synthesis of dolichyl-phosphate mannose; Synthesis of glycosylphosphatidylinositol (GPI); Synthesis of substrates in N-glycan biosythesis
GO function: dolichyl-phosphate beta-D-mannosyltransferase activity (IDA); enzyme regulator activity (IDA)
GO process: dolichol metabolic process (IDA); GPI anchor biosynthetic process (IDA); mannosylation (IDA); protein glycosylation (IEA); regulation of catalytic activity (IDA); regulation of protein stability (IEA)
GO component: dolichol-phosphate-mannose synthase complex (IDA); endoplasmic reticulum (IDA); glycosylphosphatidylinositol-N-acetylglucosaminyltransferase (GPI-GnT) complex (IEA); integral component of endoplasmic reticulum membrane (IEA); perinuclear region of cytoplasm (IDA)
Domains: Dolichol phosphate-mannose biosynthesis regulatory